Relations of Homo sapiens ZNF81 in Comparative Toxicogenomics Database, through Pathway Commons
Pathway Commons computed the links between genes from records about chemicals. Many just mean that two genes share a chemical or a treatment in the cited papers.

ZNF81 has its state changed by ABCC1 [PMID 12018890, 23052202, 26598702]; AQP9 [PMID 15336539, 16968895, 19100828, 23563754, 25953102, 26598702]; CSF3 [PMID 22940758, 26598702]; SLC2A1 [PMID 17064664, 26598702].
ZNF81 is affected by Arsenic Trioxide [PMID 26598702]; Resveratrol [PMID 23557933]; benzo[a]pyrene [PMID 27901495]; bisphenol A [PMID 36232920]; cadmium atom [PMID 35301059]; ethyl methanesulfonate [PMID 23649840]; hydroquinone O-beta-D-glucopyranoside [PMID 17103032]; methyl methanesulfonate [PMID 23649840]; sunitinib [PMID 31533062].